Caption: This pathway shows the synthesis of (DADP) Dimethylallyl phosphate and (IDP) Isopentyl through the MVA pathway. Although (AACT) Acetoacetate CoA thiolase, (HMGS) Hydroxymethyl glutarate, (PMK) Phosphomelvonate, (IDI) Isopentyl diphosphate,are some common pathways abbreviations
Paper: Targeting natural products against SARS-CoV-2. Ahmed Al-Harrasi, et al. Environ Sci Pollut Res Int. 2022;29(28):42404-42432. PMC8972763, F5
Pathway figure: Targeting natural products against SARS-CoV-2
